Reaction: H(+) [side 1] + ADP [side 1] + Ag(+) [side 2] + phosphate [side 1] = ATP [side 1] + Ag(+) [side 1] + H2O [side 1]
Mass and charge balanced. Transport between compartments.
Compounds:
- H(+) (MNXM1; mnx:PROTON), H, charge 1, SMILES [H+]
- ADP (MNXM40333; chebi:456216), C10H12N5O10P2, charge -3, SMILES NC1=NC=NC2=C1N=CN2[C@@H]1O[C@H](COP(=O)([O-])OP(=O)([O-])[O-])[C@@H](O)[C@H]1O
- Ag(+) (MNXM727888; chebi:49468), Ag, charge 1, SMILES [Ag+]
- phosphate (MNXM9; chebi:43474), HO4P, charge -2, SMILES [H]OP(=O)([O-])[O-]
- ATP (MNXM3; chebi:30616), C10H12N5O13P3, charge -4, SMILES NC1=NC=NC2=C1N=CN2[C@@H]1O[C@H](COP(=O)([O-])OP(=O)([O-])OP(=O)([O-])[O-])[C@@H](O)[C@H]1O
- H2O (WATER; mnx:WATER), H2O, charge 0, SMILES [H]O[H]

The same reaction in each source database:
- MetaCyc: ATP [inside] + H2O [inside] + Ag+ [inside] => ADP [inside] + phosphate [inside] + H+ [inside] + Ag+ [outside]
- ModelSEED: H2O [inside] + ATP [inside] + Ag [inside] = ADP [inside] + Phosphate [inside] + H+ [inside] + Ag [outside]

Names: Ag+-exporting ATPase; 3.6.3.53-RXN.ce; ATP phosphohydrolase (Ag+-exporting); P-type Ag(+) transporter
EC numbers: 3.6.3.53 (Transferred entry: 7.2.2.15); 7.2.2.15 (P-type Ag(+) transporter); 7.2.2.n
Source identifiers: MetaCyc 3.6.3.53-RXN, ModelSEED rxn18909
MetaNetX MNXR115579
